Left side:
- L-aspartate [L-aspartate(1−)] (inside): CHEBI:29991; formula C4H6NO4, charge -1; SMILES [NH3+][C@@H](CC(=O)[O-])C(=O)[O-]
- succinate [succinate(2−)] (outside): CHEBI:30031; formula C4H4O4, charge -2; SMILES O=C([O-])CCC(=O)[O-]
Right side:
- L-aspartate [L-aspartate(1−)] (outside): CHEBI:29991; formula C4H6NO4, charge -1; SMILES [NH3+][C@@H](CC(=O)[O-])C(=O)[O-]
- succinate [succinate(2−)] (inside): CHEBI:30031; formula C4H4O4, charge -2; SMILES O=C([O-])CCC(=O)[O-]
Reaction SMILES (left to right): [NH3+][C@@H](CC(=O)[O-])C(=O)[O-].O=C([O-])CCC(=O)[O-]>>[NH3+][C@@H](CC(=O)[O-])C(=O)[O-].O=C([O-])CCC(=O)[O-]
Status: approved, transport across a membrane, chemically balanced.

Enzymes curated in Swiss-Prot (10 proteins, 6 organisms):
- Escherichia coli (strain K12): dcuA, C4-dicarboxylate transporter DcuA (P0ABN5; physiological direction right-to-left; experimental; PMID:7961398); dcuB, Anaerobic C4-dicarboxylate transporter DcuB (P0ABN9; physiological direction right-to-left; experimental; PMID:7961398)
- Escherichia coli O157:H7: dcuA, C4-dicarboxylate transporter DcuA (P0ABN7; physiological direction right-to-left; by similarity); dcuB, Anaerobic C4-dicarboxylate transporter DcuB (P0ABP1; physiological direction right-to-left; by similarity)
- Escherichia coli O6:H1 (strain CFT073 / ATCC 700928 / UPEC): dcuA, C4-dicarboxylate transporter DcuA (P0ABN6; physiological direction right-to-left; by similarity); dcuB, Anaerobic C4-dicarboxylate transporter DcuB (P0ABP0; physiological direction right-to-left; by similarity)
- Haemophilus influenzae (strain ATCC 51907 / DSM 11121 / KW20 / Rd): dcuB, Anaerobic C4-dicarboxylate transporter DcuB (P44855; physiological direction right-to-left; by similarity)
- Serratia marcescens: dcuA, C4-dicarboxylate transporter DcuA (P40684; physiological direction right-to-left; by similarity)
- Shigella flexneri: dcuA, C4-dicarboxylate transporter DcuA (P0ABN8; physiological direction right-to-left; by similarity); dcuB, Anaerobic C4-dicarboxylate transporter DcuB (P0ABP2; physiological direction right-to-left; by similarity)

These participants make up RHEA:29343: L-aspartate(in) + succinate(out) = L-aspartate(out) + succinate(in)
Cross-references: EcoCyc TRANS-RXN-106A; MetaCyc TRANS-RXN-106A
